Carbamoyl phosphate degradation in Enterococcus faecalis (strain ATCC 700802 / V583)

Class: Metabolic intermediate metabolism

Sub-pathway: CO(2) and NH(3) from carbamoyl phosphate
Step 1 of 1: Carbamate kinase 1, gene arcC1 (EF_0106), UniProt P0A2X7, EC 2.7.2.2
  hydrogencarbonate + NH4(+) + ATP = carbamoyl phosphate + ADP + H2O + H(+) [RHEA:10152]
  Regulation: Inhibited by adenosine(5')pentaphospho(5')adenosine (Ap5A), Ap6A and to a much lower extent by Ap4A.
  Location: Cytoplasm
  Function: Catalyzes the reversible synthesis of carbamate and ATP from carbamoyl phosphate and ADP. Can also catalyze, although with low efficiency, the phosphorylation of bicarbonate, leading to the formation of carboxyphosphate, an unstable intermediate found in the reactions catalyzed by carbamoyl-phosphate synthase and biotin carboxylase. Can also use acetate.
Step 1 of 1: Carbamate kinase 2, gene arcC2 (EF_0386), UniProt P59625, EC 2.7.2.2
  hydrogencarbonate + NH4(+) + ATP = carbamoyl phosphate + ADP + H2O + H(+) [RHEA:10152]
  Location: Cytoplasm
